Text mining of the figure suggests these Homo sapiens genes: VIT, PPCS, PPCDC, COASY, PAH, THRA, GADL1, AIR

Caption: a Inferred nutrition pathways in Sulcia-GWSS and Baumannia containing bacteriocytes. b The GS/GOGAT (glutamine synthetase/glutamate synthase) cycle and glutamate dehydrogenase (GDH) pathway for recycling NH3. More highly expressed host genes in bacteriocytes relative to body tissues are colored based on the log2 fold change ratio. See inset legend for additional details and explanation of metabolite abbreviations. See Table for full names of gene products (color figure online).
Paper: Symbiont replacements reset the co-evolutionary relationship between insects and their heritable bacteria. Meng Mao, et al. ISME J. 2020 Jun;14(6):1384-1395. PMC7242365, F4
Pathway figure: GWSS host support of nutritional metabolisms in Sulcia-GWSS and Baumannia
